Tick signaling-related genes in the three main immune signaling pathways of arthropods: (A) Toll, (B) IMD, and (C) JAK/STAT
Tick Immune System: What Is Known, the Interconnections, the Gaps, and the Challenges. Andréa C. Fogaça, et al. Front Immunol. 2021;12:628054. PMC7962413, Figure 2

Tick signaling-related genes in the three main immune signaling pathways of arthropods: (A) Toll, (B) IMD, and (C) JAK/STAT. (A) A previous in silico study () showed that components of the Toll signaling pathway of arthropods are conserved in ticks: extracellular cytokine Spatzle (Spz), transmembrane cytokine receptor Toll, Toll-interacting protein (TOLLIP), adaptor protein MyD88, kinases Tube (interleukin-1 receptor-associated kinase 4 or IRAK4), Pelle (interleukin-1 receptor-associated kinase 1 or IRAK1), Pelle-interacting protein Pellino, TNF receptor associated factors (TRAFs), evolutionarily conserved signaling intermediate in toll pathway (ECSIT), sterile alpha- and armadillo-motif-containing protein (SARM), Rel/NF-kappa B transcription factor Dorsal, Dorsal inhibitor protein IkappaB Cactus (IkB), and interacting protein Cactin of the IkB. (B) Regarding the IMD pathway, genes encoding downstream members of both the NF-kB/Relish and Jun N-terminal kinase (JNK) branches were identified: peptidoglycan recognition proteins (PGRPs), enzymes involved in ubiquitination (UEV1a, Effete/Ubc13 and Bendless/Ubc5), X-linked inhibitor apoptosis protein (XIAP), negative regulators Caspar (Fas-associating factor 1) and POSH (E3 ligase Plenty of SH3), transforming growth factor-beta activated kinase 1 (TAK1), TAK1-binding protein 2 (TAB2), IRD5 and Kenny/NEMO (IKKγ), and Relish-like Rel/NF-kB transcription factor. The adaptor protein IMD (immune deficiency), its associated molecule FAAD (Fas associated protein with death domain), the caspase DREDD (death related ced-3/Nedd2-like) and Dnr1 (defense repressor 1) have not yet been described in ticks. Components of the JNK branch of the tick IMD pathway include mitogen-activated protein (MAP) kinase hemipterous (HEP), Jun-kinase basket (BSK), activator protein 1 (AP-1) transcription factors JRA (Jun-related antigen) and KAY (Fos-related antigen, Kayak). Some IMD pathway components were functionally characterized by () (Insert). The authors showed that the IMD pathway is activated by PODAG (1-palmitoyl-2-oleoyl diacylglycerol) or POPG (1-palmitoyl-2-oleoyl-sn-glycero-3-phosphoglycerol). Once activated, XIAP interacts with the heterodimer Bendless : UEV1a, leading to the ubiquitination of p47 in a K63-dependent manner. Ubiquitylated p47 connects to Kenny (also named NEMO) and induces the phosphorylation of IRD5 and Relish. (C) Components of the Janus kinase/signal transducer and activator of transcription (JAK/STAT) signaling pathway are also conserved in ticks: the transmembrane cytokine receptor Domeless, tyrosine kinase JAK (Hopscotch), transcription factor STAT, signal transducing adaptor molecule (STAM) and the inhibitor proteins PIAS (protein inhibitor of activated STAT) and SOCS (suppressor of cytokine signaling). The ligand of the Domeless receptor (UPD gene) was not identified in ticks (C). Activated transcription factors are represented in dark blue; the immune signaling pathway components not yet described in ticks are represented in green.

Automatic matches of the figure's words to Homo sapiens gene names (unchecked): XIAP, FADD, TOLLIP, TAB2, STAM, ECSIT, CACTIN
